# caiD, carnitinyl-CoA dehydratase (Escherichia coli K-12)

Lipid-related gene in the LIPID MAPS Proteome Database (LMP007675). Gene ID 948995. UniProt P31551.

Synonyms: ECK0037; JW0035; yaaL
Summary: Uses gamma-butyrobetainyl-CoA as co-factor. [More information is available at EcoGene: EG11557]. CaiD is a member of the crotonase superfamily; the enzyme purified from Escherichia coli O44:K74 catalyzes the hydration of crotonobetainyl-CoA to carnitinyl-CoA and can use crotonyl-CoA, but not crotonobetaine, as an alternative substrate . [More information is available at EcoCyc: EG11557].
BioCyc pathways: carnitine degradation I
GO function: carnitine racemase activity (EXP)
GO process: Fhydro-lyase activity (IEA); carnitine catabolic process (EXP)
Domains: Carnitinyl_CoA_dehydratase; ClpP/crotonase-like domain; Crontonase, C-terminal; Crotonase_core_superfam; Enoyl-CoA hydratase/isomerase, conserved site